One subsystem of iECO26_1355, a genome-scale metabolic model of Escherichia coli O26:H11 str. 11368: 1 reaction and 2 genes.

1. 2,4-dihydroxyhept-2-ene-1,7-dioic acid aldolase, EC 4.1.2.52
   2,4-Dihydroxyhept-2-enedioate => Pyruvate + Succinic semialdehyde  (cytosol)
   Genes: hpaI [ECO26_5552] and rhmA

Subsystem: Alternate Carbon metabolism